One subsystem of iCHOv1, a genome-scale metabolic model of Cricetulus griseus: 286 reactions and 36 genes (part 1 of 2).

- 25-Hydroxyvitamin D2 [mitochondria] ⇌ 25-Hydroxyvitamin D2 [cytosol]. 25-hydroxyvitamin D2 transport from mitochondria, no gene assigned.
- 25-Hydroxyvitamin D3 [mitochondria] ⇌ 25-Hydroxyvitamin D3 [cytosol]. 25-hydroxyvitamin D3 transport from mitochondria, no gene assigned.
- 10-formyltetrahydrofolate-[Glu](5) [mitochondria] → 10-formyltetrahydrofolate-[Glu](5) [cytosol]. 5-glutamyl-10FTHF transport, mitochondrial, no gene assigned.
- 10-formyltetrahydrofolate-[Glu](6) [mitochondria] → 10-formyltetrahydrofolate-[Glu](6) [cytosol]. 6-glutamyl-10FTHF transport, mitochondrial, no gene assigned.
- 10-formyltetrahydrofolate-[Glu](7) [mitochondria] → 10-formyltetrahydrofolate-[Glu](7) [cytosol]. 7-glutamyl-10FTHF transport, mitochondrial, no gene assigned.
- 10-Formyltetrahydrofolate [cytosol] ⇌ 10-Formyltetrahydrofolate [mitochondria]. 10-Formyltetrahydrofolate mitochondrial transport via diffusion, no gene assigned.
- 11docrtsl c [cytosol] ⇌ 11docrtsl c [mitochondria]. 11-deoxycortisol intracellular transport, no gene assigned.
- 11-Deoxycorticosterone [cytosol] ⇌ 11-Deoxycorticosterone [mitochondria]. 11-deoxycorticosterone intracellular transport, no gene assigned.
- 24R,25-Dihyoxyvitamin D2 [mitochondria] → 24R,25-Dihyoxyvitamin D2 [cytosol]. 24,25-Dihydroxyvitamin D2 transport from mitochondria, no gene assigned.
- 24R,25-Dihydroxyvitamin D3 [mitochondria] → 24R,25-Dihydroxyvitamin D3 [cytosol]. 24,25-Dihydroxyvitamin D3 transport from mitochondria, no gene assigned.
- 4-Aminobutanoate [cytosol] ⇌ 4-Aminobutanoate [mitochondria]. 4 aminobutanoate mitochondrial transport via diffusion, no gene assigned.
- Aminoacetone [mitochondria] → Aminoacetone [cytosol]. Aminoacetone transport (mitochondrial), no gene assigned.
- 4-Methyl-2-oxopentanoate [cytosol] + H+ [cytosol] ⇌ 4-Methyl-2-oxopentanoate [mitochondria] + H+ [mitochondria]. 4-methyl-2-oxopentanoate mitochondrial transport  via proton symport, no gene assigned.
- 4-Methylpentanal [cytosol] ⇌ 4-Methylpentanal [mitochondria]. 4-methylpentanal transport (mitochondria), no gene assigned.
- D-3-Amino-isobutanoate [cytosol] ⇌ D-3-Amino-isobutanoate [mitochondria]. Transport of 3aib D into mitochondria, no gene assigned.
- L-3-Amino-isobutanoate [mitochondria] → L-3-Amino-isobutanoate [cytosol]. 3-amino-isobutyrate transport, mitochondrial, no gene assigned.
- Pentaglutamyl folate (THF) [mitochondria] → Pentaglutamyl folate (THF) [cytosol]. 5-glutamyl-THF transport,m mitochondrial, no gene assigned.
- Haxglutamyl folate (DHF) [mitochondria] → Haxglutamyl folate (DHF) [cytosol]. 6-glutamyl-DHF transport,m mitochondrial, no gene assigned.
- Acetoacetate [cytosol] + H+ [cytosol] ⇌ Acetoacetate [mitochondria] + H+ [mitochondria]. Acetoacetate mitochondrial transport via H+ symport, encoded by Slc16a1.
- Acetoacetate [cytosol] + Pyruvate [mitochondria] ⇌ Acetoacetate [mitochondria] + Pyruvate [cytosol]. Active transport, no gene assigned.
- H+ [cytosol] + Pyruvate [cytosol] ⇌ H+ [mitochondria] + Pyruvate [mitochondria]. Pyruvate mitochondrial transport via proton symport, encoded by Slc16a1.
- Pyruvate [cytosol] ⇌ Pyruvate [mitochondria]. Pyruvate transport by free diffusion, mitochondrial, encoded by Mpc1 and Mpc2.
- Acetaldehyde [mitochondria] ⇌ Acetaldehyde [cytosol]. Acetaldehyde mitochondrial diffusion, no gene assigned.
- Hexaglutamyl folate (THF) [mitochondria] → Hexaglutamyl folate (THF) [cytosol]. 6-glutamyl-THF transport,m mitochondrial, no gene assigned.
- Heptaglutamyl folate (DHF) [mitochondria] → Heptaglutamyl folate (DHF) [cytosol]. 7-glutamyl-DHF transport,m mitochondrial, no gene assigned.
- Heptaglutamyl folate (THF) [mitochondria] → Heptaglutamyl folate (THF) [cytosol]. 7-glutamyl-THF transport,m mitochondrial, no gene assigned.
- Acetone [cytosol] + H+ [cytosol] ⇌ Acetone [mitochondria] + H+ [mitochondria]. Acetone mitochondrial transport via proton symport, encoded by Slc16a1.
- Adenosine [cytosol] ⇌ Adenosine [mitochondria]. Equilibrative nucleoside transporter, mitochondrial, encoded by LOC100754792.
- 3-Methyl-2-oxobutanoate [cytosol] + H+ [cytosol] ⇌ 3-Methyl-2-oxobutanoate [mitochondria] + H+ [mitochondria]. 3-methyl-2-oxobutanoate mitochondrial transport via proton symport, no gene assigned.
- (S)-3-Methyl-2-oxopentanoate [cytosol] + H+ [cytosol] ⇌ (S)-3-Methyl-2-oxopentanoate [mitochondria] + H+ [mitochondria]. 3-Methyl-2-oxopentanoate mitochondrial transport via proton symport, no gene assigned.
- O Acetylcarnitine [cytosol] → O Acetylcarnitine [mitochondria]. O acetylcarnintine transport into mitochondria via diffusion, encoded by Slc25a20.
- Acetate [cytosol] + H+ [cytosol] ⇌ Acetate [mitochondria] + H+ [mitochondria]. Acetate mitochondrial transport via proton symport, encoded by Slc16a1.
- Aldstrn c [cytosol] ⇌ Aldstrn c [mitochondria]. Aldosterone intracellular transport, no gene assigned.
- S-Adenosyl-L-methionine [cytosol] ⇌ S-Adenosyl-L-methionine [mitochondria]. S Adenosyl L methionine reversible transport  mitochondrial, no gene assigned.
- S-Adenosyl-L-homocysteine [mitochondria] + S-Adenosyl-L-methionine [cytosol] ⇌ S-Adenosyl-L-homocysteine [cytosol] + S-Adenosyl-L-methionine [mitochondria]. S-Adenosyl-L-methionine reversible transport, mitochondrial, encoded by Slc25a26.
- S-Adenosyl-L-homocysteine [cytosol] ⇌ S-Adenosyl-L-homocysteine [mitochondria]. S adenosyl L homocysteine reversible transport  mitochondrial, no gene assigned.
- L-Asparagine [cytosol] → L-Asparagine [mitochondria]. L-asparagine transport, mitochondrial, no gene assigned.
- ADP [cytosol] + ATP [mitochondria] → ADP [mitochondria] + ATP [cytosol]. ADP/ATP transporter, mitochondrial (EC 2.7.4.6), encoded by Slc25a31 or Slc25a5 or Slc25a4 or Slc25a42 or LOC100761654.
- Butyrate (n-C4:0) [cytosol] + H+ [cytosol] ⇌ Butyrate (n-C4:0) [mitochondria] + H+ [mitochondria]. Butyrate mitochondrial transport via proton symport, reversible, encoded by Slc16a1.
- CO2 [cytosol] ⇌ CO2 [mitochondria]. CO2 transport  diffusion   mitochondrial, no gene assigned.
- CoA [cytosol] ⇌ CoA [mitochondria]. CoA transporter  mitochondrial   irreversible, encoded by Slc25a16.
- L-Carnitine [mitochondria] → L-Carnitine [cytosol]. L carnitine transport out of mitochondria via diffusion, encoded by Slc25a20.
- C20:4 carnitine [peroxisome/glyoxysome] + L-Carnitine [cytosol] → C20:4 carnitine [cytosol] + L-Carnitine [peroxisome/glyoxysome]. Facilitated diffusion, no gene assigned.
- Beta-Alanine [cytosol] ⇌ Beta-Alanine [mitochondria]. Beta-alanine transport, mitochondria, no gene assigned.
- (R)-3-Hydroxybutanoate [cytosol] + H+ [cytosol] ⇌ (R)-3-Hydroxybutanoate [mitochondria] + H+ [mitochondria]. (R)-3-Hydroxybutanoate mitochondrial transport via H+ symport, no gene assigned.
- Biotin [cytosol] + H+ [cytosol] ⇌ Biotin [mitochondria] + H+ [mitochondria]. Biotin reversible transport via proton symport, mitochondria, encoded by Slc16a1.
- Cob II alamin C62H88CoN13O14P [cytosol] → Cob II alamin C62H88CoN13O14P [mitochondria]. Cob(II)alamine transport, mitochondrial, encoded by Mmaa.
- Calcitroic acid (D3) [mitochondria] → Calcitroic acid (D3) [cytosol]. Calcitroic acid transport from mitochondria, no gene assigned.
- CDP-diacylglycerol(2-) [cytosol] ⇌ CDP-diacylglycerol(2-) [mitochondria]. Intracellular transport, no gene assigned.
- Choline [cytosol] ⇌ Choline [mitochondria]. Choline transport via diffusion (cytosol to mitochondria), no gene assigned.
- Chsterol c [lysosome] ⇌ Chsterol c [mitochondria]. Cholesterol intracellular transport, encoded by Stard3.
- Chsterol c [endoplasmic reticulum] ⇌ Chsterol c [mitochondria]. Cholesterol intracellular transport, no gene assigned.
- Chsterol c [cytosol] ⇌ Chsterol c [mitochondria]. Cholesterol intracellular transport, no gene assigned.
- Crtsl c [cytosol] ⇌ Crtsl c [mitochondria]. Cortisol intracellular transport, no gene assigned.
- Corticosterone [cytosol] ⇌ Corticosterone [mitochondria]. Corticosterone intracellular transport, no gene assigned.
- Hydrogen cyanide [cytosol] ⇌ Hydrogen cyanide [mitochondria]. Cyanide transport via diffusion (mitochondrial), no gene assigned.
- DATP [cytosol] → DATP [mitochondria]. Transport of dATP into mitochondria, no gene assigned.
- Cytidine [cytosol] ⇌ Cytidine [mitochondria]. Cytidine facilated transport in mitochondria, encoded by LOC100754792.
- Dihydroxyacetone phosphate [mitochondria] → Dihydroxyacetone phosphate [cytosol]. Dihydroxyacetone phosphate transport  mitochondrial, no gene assigned.
- Dehydroascorbate [cytosol] ⇌ Dehydroascorbate [mitochondria]. Dehydroascorbate transport in mitochondria, encoded by Slc2a10.
- 7,8-Dihydrofolate [cytosol] ⇌ 7,8-Dihydrofolate [mitochondria]. Dihydrofolate reversible mitochondrial transport, no gene assigned.
- DCTP [cytosol] → DCTP [mitochondria]. Transport of dCTP into mitochondria, no gene assigned.
- Deoxycytidine [cytosol] ⇌ Deoxycytidine [mitochondria]. Deoxycytidine facilated transport in mitochondria, encoded by LOC100754792.
- All trans Decaprenyl diphosphate [cytosol] ⇌ All trans Decaprenyl diphosphate [mitochondria]. Lipid, flip-flop intracellular transport, no gene assigned.
- Deoxyguanosine [cytosol] ⇌ Deoxyguanosine [mitochondria]. Deoyguanosine transport in mitochondria, no gene assigned.
- DGTP [cytosol] → DGTP [mitochondria]. Transport of dGTP into mitochondria, no gene assigned.
- N,N-Dimethylglycine [cytosol] ⇌ N,N-Dimethylglycine [mitochondria]. Dimethylglycine transport via diffusion (cytosol to mitochondria), no gene assigned.
- ADP [mitochondria] + DATP [cytosol] → ADP [cytosol] + DATP [mitochondria]. DATP transport via ADP antiport, no gene assigned.
- ATP [mitochondria] + DATP [cytosol] → ATP [cytosol] + DATP [mitochondria]. DATP transport via ATP antiport, no gene assigned.
- ADP [mitochondria] + DUTP [cytosol] → ADP [cytosol] + DUTP [mitochondria]. DUTP transport via ADP antiport, no gene assigned.
- ATP [mitochondria] + DUTP [cytosol] → ATP [cytosol] + DUTP [mitochondria]. DUTP transport via ATP antiport, no gene assigned.
- ATP [mitochondria] + DTTP [cytosol] → ATP [cytosol] + DTTP [mitochondria]. DTTP transport via ATP antiport, no gene assigned.
- ADP [mitochondria] + DTTP [cytosol] → ADP [cytosol] + DTTP [mitochondria]. DTTP transport via ADP antiport, no gene assigned.
- ADP [mitochondria] + DCTP [cytosol] → ADP [cytosol] + DCTP [mitochondria]. DCTP transport via ADP antiport, no gene assigned.
- ATP [mitochondria] + DCTP [cytosol] → ATP [cytosol] + DCTP [mitochondria]. DCTP transport via ATP antiport, no gene assigned.
- ATP [mitochondria] + DGTP [cytosol] → ATP [cytosol] + DGTP [mitochondria]. DGTP transport via ATP antiport, no gene assigned.
- ADP [mitochondria] + DGTP [cytosol] → ADP [cytosol] + DGTP [mitochondria]. DGTP transport via ADP antiport, no gene assigned.
- DTTP [cytosol] → DTTP [mitochondria]. Transport of dTTP into mitochondria, no gene assigned.
- H+ [cytosol] + D-Lactate [cytosol] ⇌ H+ [mitochondria] + D-Lactate [mitochondria]. D lactate transport  mitochondrial, encoded by Slc16a1.
- FAD [cytosol] ⇌ FAD [mitochondria]. FAD transport by free diffusion, mitochondria, no gene assigned.
- Formaldehyde [mitochondria] ⇌ Formaldehyde [cytosol]. Formaldehyde transport via diffusion (mitochondrial), no gene assigned.
- Fe2+ [cytosol] + H+ [cytosol] → Fe2+ [mitochondria] + H+ [mitochondria]. Iron (II) transport, no gene assigned.
- Formate [mitochondria] ⇌ Formate [cytosol]. Formate mitochondrial transport, no gene assigned.
- L-Glutamate 5-semialdehyde [mitochondria] ⇌ L-Glutamate 5-semialdehyde [cytosol]. Glutamate semi-aldehyde transport, mitochondrial, no gene assigned.
- L-Glutamine [cytosol] → L-Glutamine [mitochondria]. L-glutamine transport via electroneutral transporter, no gene assigned.
- H2O [cytosol] ⇌ H2O [mitochondria]. H2O transport  mitochondrial, encoded by Aqp8 or Aqp9 (can also be spontaneous).
- Guanosine [cytosol] ⇌ Guanosine [mitochondria]. Guanosine facilated transport in mitochondria, encoded by LOC100754792.
- Hydrogen peroxide [cytosol] ⇌ Hydrogen peroxide [mitochondria]. Hydrogen peroxide transport via diffusion, mitochondria, no gene assigned.
- Glyoxylate [cytosol] ⇌ Glyoxylate [mitochondria]. Glyoxylate transport, mitochondrial, no gene assigned.
- Glycine betaine [mitochondria] ⇌ Glycine betaine [cytosol]. Glycine betaine transport via diffusion (mitochondria to cytosol), no gene assigned.
- Glycerol 3-phosphate [cytosol] ⇌ Glycerol 3-phosphate [mitochondria]. Glycerol 3 phosphate shuttle, no gene assigned.
- Hydroxymethylglutaryl CoA [cytosol] ⇌ Hydroxymethylglutaryl CoA [mitochondria]. Hydroxymethylglutaryl CoA reversible mitochondrial transport, no gene assigned.
- H+ [intermembrane space of mitochondria] → H+ [mitochondria]. Uncoupling protein, encoded by LOC100758980 or Ucp3 or Ucp1 or Slc25a27 or Slc25a14 or Slc25a30.
- L-Isoleucine [mitochondria] ⇌ L-Isoleucine [cytosol]. Isoleucine transport from mitochondria to cytosol, no gene assigned.
- Glycerol [cytosol] ⇌ Glycerol [mitochondria]. Glycerol transport, no gene assigned.
- Inosine [cytosol] ⇌ Inosine [mitochondria]. Inosine facilated transport in mitochondria, encoded by LOC100754792.
- L-Leucine [cytosol] ⇌ L-Leucine [mitochondria]. Leucine mitochondrial transport, no gene assigned.
- Glycine [cytosol] ⇌ Glycine [mitochondria]. Glycine passive transport to mitochondria, no gene assigned.
- L-Lactate [cytosol] → L-Lactate [mitochondria]. L-lactate transport via diffusion (cytosol to mitochondria), encoded by Aqp9.
- H+ [cytosol] + L-Lactate [cytosol] ⇌ H+ [mitochondria] + L-Lactate [mitochondria]. L lactate transport  mitochondrial, encoded by Slc16a1.
- N-Acetyl-L-aspartate [mitochondria] → N-Acetyl-L-aspartate [cytosol]. N-acetyl-L-aspartate transport (mitochondria to cytosol), no gene assigned.
- NAD+ [cytosol] ⇌ NAD+ [mitochondria]. Nad transport, mitochondrial, no gene assigned.
- Superoxide anion [cytosol] ⇌ Superoxide anion [mitochondria]. Superoxide anion transport via diffusion (mitochondria), no gene assigned.
- O2 [cytosol] ⇌ O2 [mitochondria]. O2 transport  diffusion, no gene assigned.
- Octanoyl-CoA (n-C8:0CoA) [cytosol] → Octanoyl-CoA (n-C8:0CoA) [mitochondria]. Octanoyl-CoA transport, diffusion, no gene assigned.
- ATP [cytosol] + H2O [cytosol] + Phosphatidylcholine [mitochondria] → ADP [cytosol] + H+ [cytosol] + Phosphatidylcholine [cytosol] + Phosphate [cytosol]. Phosphatidylcholine flippase, encoded by Atp10a.
- Phosphatidylethanolamine [cytosol] ⇌ Phosphatidylethanolamine [mitochondria]. Phosphatidylethanolamine scramblase, no gene assigned.
- ATP [cytosol] + H2O [cytosol] + Phosphatidylethanolamine [cytosol] → ADP [cytosol] + H+ [cytosol] + Phosphatidylethanolamine [mitochondria] + Phosphate [cytosol]. Phosphatidylethanolamine flippase, encoded by Atp8a2 or Atp10a or Atp8a1.
- Protoheme C34H30FeN4O4 [mitochondria] ⇌ Protoheme C34H30FeN4O4 [cytosol]. Protoheme transport (mitochondria), no gene assigned.
- Propionate (n-C3:0) [cytosol] → Propionate (n-C3:0) [mitochondria]. Propanoate transport, mitochondria, no gene assigned.
- Diphosphate [cytosol] ⇌ Diphosphate [mitochondria]. Diphopshate transporter, mitochondrial, no gene assigned.
- L-Proline [cytosol] ⇌ L-Proline [mitochondria]. L proline transport  mitochondrial, no gene assigned.
- L-Glutamate [mitochondria] + L-Proline [cytosol] ⇌ L-Glutamate [cytosol] + L-Proline [mitochondria]. Facilitated diffusion, no gene assigned.
- L-Aspartate [mitochondria] + L-Glutamate [cytosol] + H+ [cytosol] ⇌ L-Aspartate [cytosol] + L-Glutamate [mitochondria] + H+ [mitochondria]. Aspartate-glutamate mitochondrial shuttle, encoded by Slc25a12 or Slc25a13.
- 3-Sulfino-L-alanine [mitochondria] + L-Aspartate [cytosol] ⇌ 3-Sulfino-L-alanine [cytosol] + L-Aspartate [mitochondria]. Cysteinesulfinate-aspartate mitochondrial shuttle, encoded by Slc25a13 or Slc25a12.
- L-Glutamate [cytosol] + H+ [cytosol] ⇌ L-Glutamate [mitochondria] + H+ [mitochondria]. Amino acid transporter (glu-L), mitochondrial, encoded by Slc25a18 or Slc25a22.
- ATP [cytosol] + H2O [cytosol] + Phosphatidylserine [cytosol] → ADP [cytosol] + H+ [cytosol] + Phosphate [cytosol] + Phosphatidylserine [mitochondria]. Phosphatidylserine flippase, encoded by Atp8a2 or Atp10a or Atp8a1.
- Prgnlone c [cytosol] ⇌ Prgnlone c [mitochondria]. Pregnenolone intracellular transport, no gene assigned.
- H+ [cytosol] + Phosphate [cytosol] ⇌ H+ [mitochondria] + Phosphate [mitochondria]. Phosphate transporter  mitochondrial, encoded by Slc25a3.
- Pyridoxamine 5'-phosphate [cytosol] ⇌ Pyridoxamine 5'-phosphate [mitochondria]. Pyridoxamine 5'-phosphate transport via diffusion, mitochondrial, no gene assigned.
- Pyridoxal 5'-phosphate [cytosol] ⇌ Pyridoxal 5'-phosphate [mitochondria]. Pyridoxal 5'-phosphate transport via diffusion, mitochondrial, no gene assigned.
- Sarcosine [cytosol] ⇌ Sarcosine [mitochondria]. Sarcosine transport (mitochondrial), no gene assigned.
- Thiocyanate [mitochondria] → Thiocyanate [cytosol]. Thiocyanate transport via diffusion (mitochondrial), no gene assigned.
- 5,6,7,8-Tetrahydrofolate [cytosol] ⇌ 5,6,7,8-Tetrahydrofolate [mitochondria]. 5,6,7,8-Tetrahydrofolate transport, diffusion, mitochondrial, no gene assigned.
- H2O [mitochondria] + Thiamin monophosphate [cytosol] ⇌ H2O [cytosol] + Thiamin monophosphate [mitochondria]. Thiamine monophosphate transport, mitochondrial, no gene assigned.
- 2 H2O [mitochondria] + Thiamine diphosphate [cytosol] → 2 H2O [cytosol] + Thiamine diphosphate [mitochondria]. Thiamine diphosphate transport in via anion antiport, mitochondria, no gene assigned.
- H+ [cytosol] + Thiamin [cytosol] → H+ [mitochondria] + Thiamin [mitochondria]. Thiamine transport in via proton symport, mitochondrial, no gene assigned.
- Thymidine [cytosol] ⇌ Thymidine [mitochondria]. Thymd transport, encoded by LOC100754792.
- Uridine [cytosol] ⇌ Uridine [mitochondria]. Uridine facilated transport in mitochondria, encoded by LOC100754792.
- L-Valine [cytosol] ⇌ L-Valine [mitochondria]. Valine reversible mitochondrial transport, no gene assigned.
- Vitamin D2; ergocalciferol [mitochondria] ⇌ Vitamin D2; ergocalciferol [cytosol]. Vitamin D2 transport from mitochondria, no gene assigned.
- Calciol; (+)-Vitamin D3 [mitochondria] ⇌ Calciol; (+)-Vitamin D3 [cytosol]. Vitamin D3 transport from mitochondria, no gene assigned.
- Ubiquinol-10 [mitochondria] ⇌ Ubiquinol-10 [cytosol]. Transport of ubiquinol into cytosol, no gene assigned.
- Ubiquinone-10 [cytosol] ⇌ Ubiquinone-10 [mitochondria]. Transport of ubiquinone into mitochondria, no gene assigned.
- 27-Hydroxycholesterol [endoplasmic reticulum] ⇌ 27-Hydroxycholesterol [mitochondria]. 27 hydroxy cholesterol transport, no gene assigned.
- 3alpha,7alpha-Dihydroxy-5beta-cholestane [cytosol] ⇌ 3alpha,7alpha-Dihydroxy-5beta-cholestane [mitochondria]. Lipid, flip-flop intracellular transport, no gene assigned.
- 3alpha,7alpha,12alpha-Trihydroxy-5beta-cholestane [cytosol] ⇌ 3alpha,7alpha,12alpha-Trihydroxy-5beta-cholestane [mitochondria]. Lipid, flip-flop intracellular transport, no gene assigned.
- GDP [mitochondria] + GTP [cytosol] ⇌ GDP [cytosol] + GTP [mitochondria]. Mitochondrial Carrier (MC) TCDB:2.A.29.21.1, no gene assigned.
- Malonate; propanedioate [cytosol] + Phosphate [mitochondria] ⇌ Malonate; propanedioate [mitochondria] + Phosphate [cytosol]. Mitochondrial Carrier (MC) TCDB:2.A.29.2.2, no gene assigned.
- Malonate; propanedioate [cytosol] + Sulfate [mitochondria] ⇌ Malonate; propanedioate [mitochondria] + Sulfate [cytosol]. Mitochondrial Carrier (MC) TCDB:2.A.29.2.2, no gene assigned.
- Malonate; propanedioate [cytosol] + Sulfite [mitochondria] ⇌ Malonate; propanedioate [mitochondria] + Sulfite [cytosol]. Mitochondrial Carrier (MC) TCDB:2.A.29.2.2, no gene assigned.
- Fumarate [cytosol] + Sulfite [mitochondria] ⇌ Fumarate [mitochondria] + Sulfite [cytosol]. Fumarate:sulfite antiport, mitochondrial, encoded by Slc25a10.
- Fumarate [cytosol] + Sulfate [mitochondria] ⇌ Fumarate [mitochondria] + Sulfate [cytosol]. Fumarate:sulfate antiport, mitochondrial, encoded by Slc25a10.
- Fumarate [cytosol] + Thiosulfate [mitochondria] ⇌ Fumarate [mitochondria] + Thiosulfate [cytosol]. Fumarate:thiosulfate antiport, mitochondrial, encoded by Slc25a10.
- Fumarate [cytosol] + Phosphate [mitochondria] ⇌ Fumarate [mitochondria] + Phosphate [cytosol]. Fumarate transport, mitochondrial, encoded by Slc25a10.
- Fumarate [mitochondria] + Succinate [cytosol] ⇌ Fumarate [cytosol] + Succinate [mitochondria]. Succinate fumarate transport  mitochondrial, no gene assigned.
- Fumarate [cytosol] + L-Malate [mitochondria] ⇌ Fumarate [mitochondria] + L-Malate [cytosol]. Mitochondrial Carrier (MC) TCDB:2.A.29.2.2, no gene assigned.
- 2-Oxoglutarate [mitochondria] + L-Malate [cytosol] ⇌ 2-Oxoglutarate [cytosol] + L-Malate [mitochondria]. Dicarboxylate/tricarboxylate carrier (mal:akg), mitochondrial, encoded by Slc25a11.
- 2-Oxoglutarate [cytosol] + Succinate [mitochondria] ⇌ 2-Oxoglutarate [mitochondria] + Succinate [cytosol]. Mitochondrial Carrier (MC) TCDB:2.A.29.2.2, no gene assigned.
- 2-Oxoglutarate [cytosol] + Citrate [mitochondria] ⇌ 2-Oxoglutarate [mitochondria] + Citrate [cytosol]. Dicarboxylate/tricarboxylate carrier (akg:cit), mitochondrial, no gene assigned.
- Cis-aconitate(3-); (1Z)-prop-1-ene-1,2,3-tricarboxylat [mitochondria] + 2-Oxoglutarate [cytosol] ⇌ Cis-aconitate(3-); (1Z)-prop-1-ene-1,2,3-tricarboxylat [cytosol] + 2-Oxoglutarate [mitochondria]. Mitochondrial Carrier (MC) TCDB:2.A.29.7.2, no gene assigned.
- Cis-aconitate(3-); (1Z)-prop-1-ene-1,2,3-tricarboxylat [cytosol] + Citrate [mitochondria] ⇌ Cis-aconitate(3-); (1Z)-prop-1-ene-1,2,3-tricarboxylat [mitochondria] + Citrate [cytosol]. Mitochondrial Carrier (MC) TCDB:2.A.29.7.2, no gene assigned.

Subsystem: TRANSPORT, MITOCHONDRIAL